Zymogen
Organism: Homo sapiens
Source: UniProt keyword, keyword

Members (215):
1. ACR, ADAM10, ADAM12, ADAM15, ADAM17, ADAM19, ADAM20, ADAM21, ADAM28, ADAM30, ADAM33, ADAMDEC1, ADAMTS1, ADAMTS10, ADAMTS12, ADAMTS13, ADAMTS14, ADAMTS15, ADAMTS16, ADAMTS17, ADAMTS18, ADAMTS19, ADAMTS2, ADAMTS20, ADAMTS3, ADAMTS4, ADAMTS5, ADAMTS6, ADAMTS7, ADAMTS8, ADAMTS9, AMD1, AOAH, ASTL, AZU1, BACE1, BACE2, BMP1, CASP1, CASP10, CASP14, CASP2, CASP3, CASP4, CASP5, CASP6, CASP7, CASP8, CASP9, CELA1
2. CELA2A, CELA2B, CELA3A, CELA3B, CFB, CFD, CMA1, CORIN, CPA1, CPA2, CPA3, CPA4, CPA5, CPA6, CPB1, CPB2, CPE, CPQ, CPVL, CTRB1, CTRB2, CTRC, CTRL, CTSA, CTSB, CTSC, CTSD, CTSE, CTSF, CTSG, CTSH, CTSK, CTSL, CTSO, CTSS, CTSV, CTSW, CTSZ, DPP7, ELANE, F10, F11, F12, F13A1, F2, F5, F7, F9, FURIN, GGT1
3. GGT3P, GGT5, GGT6, GGT7, GLB1, GZMA, GZMB, GZMH, GZMK, GZMM, HEXA, HEXB, HGFAC, HTRA2, IDS, KLK1, KLK11, KLK14, KLK15, KLK2, KLK3, KLK4, KLK6, KLK7, KLK8, KLKB1, LCT, LGMN, MAN2B1, MBTPS1, MEP1A, MEP1B, MMP1, MMP10, MMP11, MMP12, MMP13, MMP14, MMP15, MMP16, MMP17, MMP19, MMP2, MMP20, MMP21, MMP23B, MMP24, MMP25, MMP26, MMP27
4. MMP28, MMP3, MMP7, MMP8, MMP9, NAAA, NAGPA, NAPSA, OMA1, OVCH1, OVCH2, PAPPA, PAPPA2, PARK7, PCSK1, PCSK2, PCSK4, PCSK5, PCSK6, PCSK7, PCSK9, PGA3, PGA4, PGA5, PGC, PLA2G1B, PLAT, PLAU, PLG, PRCP, PROC, PROS1, PRSS1, PRSS2, PRSS21, PRSS27, PRSS3, PRSS36, PRSS3P2, PRSS8, PRTN3, PSMB10, PSMB11, PSMB5, PSMB6, PSMB7, PSMB8, PSMB9, REN, TASP1
5. TGM3, TLL1, TLL2, TMPRSS11D, TMPRSS11E, TMPRSS15, TMPRSS2, TMPRSS3, TMPRSS6, TMPRSS7, TPP1, TPSAB1, TPSB2, TPSD1, TPSG1